Variant: FGA mutation
KEGG variant 2243v1, Homo sapiens
Type: Loss of function
Gene: FGA  fibrinogen alpha chain isoform alpha-E preproprotein

## Variations
* mutations; OmimVar: 134820

## Networks
* Coagulation cascade (nt06514)
* IgSF CAM signaling (nt06546)
* Integrin signaling (nt06548)

## Diseases
* Congenital fibrinogen deficiency (H00222)
* Familial amyloidosis (H00845)

## References
* Zhang Y et al. The genetics of venous thromboembolism: a systematic review of thrombophilia families. J Thromb Thrombolysis 51:359-369 (2021) PMID:32623564
* Neerman-Arbez M. Molecular basis of fibrinogen deficiency. Pathophysiol Haemost Thromb 35:187-98 (2006) PMID:16855369
* Kell DB and Pretorius E. Proteins behaving badly. Substoichiometric molecular control and amplification of the initiation and nature of amyloid fibril formation: lessons from and for blood clotting. Prog Biophys Mol Biol 123:16-41 (2017) PMID:27554450
